Feist2007_EcMetabol_flux2 (BioModels MODEL3023641273): Cell Envelope Biosynthesis
Organism: Escherichia coli
134 reactions and 53 genes.

1. 3 oxoacyl acyl carrier protein reductase n C40, EC 1.1.1.100
   Acetoacetyl ACP + H + Nicotinamide adenine dinucleotide phosphate reduced ⇌ 3R 3 Hydroxyacyl acyl carrier protein + NADP+  (cytosol)
   Genes: fabG [b1093]

2. 3 hydroxyacyl acyl carrier protein dehydratase n C40, EC 4.2.1.58
   3R 3 Hydroxyacyl acyl carrier protein → But 2 enoyl acyl carrier protein + H2O  (cytosol)
   Genes: fabA [b0954] or fabZ [b0180]

3. enoyl acyl carrier protein reductase NADH n C40, EC 1.3.1.9
   But 2 enoyl acyl carrier protein + H + Nicotinamide adenine dinucleotide reduced → Butyryl ACP n C40ACP + NAD+  (cytosol)
   Genes: fabI [b1288]

4. 3 oxoacyl acyl carrier protein synthase n C60, EC 2.3.1.41
   Butyryl ACP n C40ACP + H + Malonyl acyl carrier protein → 3 Oxohexanoyl acyl carrier protein + acyl carrier protein + CO2  (cytosol)
   Genes: fabB [b2323] or fabF [b1095]

5. 3 oxoacyl acyl carrier protein reductase n C60, EC 1.1.1.100
   3 Oxohexanoyl acyl carrier protein + H + Nicotinamide adenine dinucleotide phosphate reduced ⇌ R 3 Hydroxyhexanoyl acyl carrier protein + NADP+  (cytosol)
   Genes: fabG [b1093]

6. 3 hydroxyacyl acyl carrier protein dehydratase n C60, EC 4.2.1.58
   R 3 Hydroxyhexanoyl acyl carrier protein → H2O + trans Hex 2 enoyl acyl carrier protein  (cytosol)
   Genes: fabA [b0954] or fabZ [b0180]

7. enoyl acyl carrier protein reductase NADH n C60, EC 1.3.1.9
   H + Nicotinamide adenine dinucleotide reduced + trans Hex 2 enoyl acyl carrier protein → Hexanoyl ACP n C60ACP + NAD+  (cytosol)
   Genes: fabI [b1288]

8. 3 oxoacyl acyl carrier protein synthase n C80, EC 2.3.1.41
   H + Hexanoyl ACP n C60ACP + Malonyl acyl carrier protein → 3 Oxooctanoyl acyl carrier protein + acyl carrier protein + CO2  (cytosol)
   Genes: fabB [b2323] or fabF [b1095]

9. 3 oxoacyl acyl carrier protein reductase n C80, EC 1.1.1.100
   3 Oxooctanoyl acyl carrier protein + H + Nicotinamide adenine dinucleotide phosphate reduced ⇌ R 3 Hydroxyoctanoyl acyl carrier protein + NADP+  (cytosol)
   Genes: fabG [b1093]

10. 3 hydroxyacyl acyl carrier protein dehydratase n C80, EC 4.2.1.58
   R 3 Hydroxyoctanoyl acyl carrier protein → H2O + trans Oct 2 enoyl acyl carrier protein  (cytosol)
   Genes: fabA [b0954] or fabZ [b0180]

11. enoyl acyl carrier protein reductase NADH n C80, EC 1.3.1.9
   H + Nicotinamide adenine dinucleotide reduced + trans Oct 2 enoyl acyl carrier protein → NAD+ + Octanoyl ACP n C80ACP  (cytosol)
   Genes: fabI [b1288]

12. 3 oxoacyl acyl carrier protein synthase n C100, EC 2.3.1.41
   H + Malonyl acyl carrier protein + Octanoyl ACP n C80ACP → 3 Oxodecanoyl acyl carrier protein + acyl carrier protein + CO2  (cytosol)
   Genes: fabB [b2323] or fabF [b1095]

13. 3 oxoacyl acyl carrier protein reductase n C100, EC 1.1.1.100
   3 Oxodecanoyl acyl carrier protein + H + Nicotinamide adenine dinucleotide phosphate reduced ⇌ R 3 Hydroxydecanoyl acyl carrier protein + NADP+  (cytosol)
   Genes: fabG [b1093]

14. 3 hydroxyacyl acyl carrier protein dehydratase n C100, EC 4.2.1.60
   R 3 Hydroxydecanoyl acyl carrier protein → H2O + trans Dec 2 enoyl acyl carrier protein  (cytosol)
   Genes: fabA [b0954] or fabZ [b0180]

15. enoyl acyl carrier protein reductase NADH n C100, EC 1.3.1.9
   H + Nicotinamide adenine dinucleotide reduced + trans Dec 2 enoyl acyl carrier protein → Decanoyl ACP n C100ACP + NAD+  (cytosol)
   Genes: fabI [b1288]

16. 3 oxoacyl acyl carrier protein synthase n C120, EC 2.3.1.41
   Decanoyl ACP n C100ACP + H + Malonyl acyl carrier protein → 3 Oxododecanoyl acyl carrier protein + acyl carrier protein + CO2  (cytosol)
   Genes: fabB [b2323] or fabF [b1095]

17. 3 oxoacyl acyl carrier protein reductase n C120, EC 1.1.1.100
   3 Oxododecanoyl acyl carrier protein + H + Nicotinamide adenine dinucleotide phosphate reduced ⇌ R 3 Hydroxydodecanoyl acyl carrier protein + NADP+  (cytosol)
   Genes: fabG [b1093]

18. 3 hydroxyacyl acyl carrier protein dehydratase n C120, EC 4.2.1.61
   R 3 Hydroxydodecanoyl acyl carrier protein → H2O + trans Dodec 2 enoyl acyl carrier protein  (cytosol)
   Genes: fabA [b0954] or fabZ [b0180]

19. enoyl acyl carrier protein reductase NADH n C120, EC 1.3.1.9
   H + Nicotinamide adenine dinucleotide reduced + trans Dodec 2 enoyl acyl carrier protein → Dodecanoyl ACP n C120ACP + NAD+  (cytosol)
   Genes: fabI [b1288]

20. 3 oxoacyl acyl carrier protein synthase n C140, EC 2.3.1.41
   Dodecanoyl ACP n C120ACP + H + Malonyl acyl carrier protein → 3 Oxotetradecanoyl acyl carrier protein + acyl carrier protein + CO2  (cytosol)
   Genes: fabB [b2323] or fabF [b1095]

21. 3 oxoacyl acyl carrier protein reductase n C140, EC 1.1.1.100
   3 Oxotetradecanoyl acyl carrier protein + H + Nicotinamide adenine dinucleotide phosphate reduced ⇌ R 3 Hydroxytetradecanoyl acyl carrier protein + NADP+  (cytosol)
   Genes: fabG [b1093]

22. 3 hydroxyacyl acyl carrier protein dehydratase n C140, EC 4.2.1.61
   R 3 Hydroxytetradecanoyl acyl carrier protein → H2O + trans Tetradec 2 enoyl acyl carrier protein  (cytosol)
   Genes: fabA [b0954] or fabZ [b0180]

23. enoyl acyl carrier protein reductase NADH n C140, EC 1.3.1.9
   H + Nicotinamide adenine dinucleotide reduced + trans Tetradec 2 enoyl acyl carrier protein → Myristoyl ACP n C140ACP + NAD+  (cytosol)
   Genes: fabI [b1288]

24. 3 oxoacyl acyl carrier protein synthase n C160, EC 2.3.1.41
   H + Malonyl acyl carrier protein + Myristoyl ACP n C140ACP → 3 Oxohexadecanoyl acyl carrier protein + acyl carrier protein + CO2  (cytosol)
   Genes: fabB [b2323] or fabF [b1095]

25. 3 oxoacyl acyl carrier protein reductase n C160, EC 1.1.1.100
   3 Oxohexadecanoyl acyl carrier protein + H + Nicotinamide adenine dinucleotide phosphate reduced ⇌ R 3 hydroxypalmitoyl acyl carrier protein + NADP+  (cytosol)
   Genes: fabG [b1093]

26. 3 hydroxyacyl acyl carrier protein dehydratase n C160, EC 4.2.1.61
   R 3 hydroxypalmitoyl acyl carrier protein → H2O + trans Hexadec 2 enoyl acyl carrier protein  (cytosol)
   Genes: fabA [b0954] or fabZ [b0180]

27. enoyl acyl carrier protein reductase NADH n C160, EC 1.3.1.9
   H + Nicotinamide adenine dinucleotide reduced + trans Hexadec 2 enoyl acyl carrier protein → NAD+ + Palmitoyl ACP n C160ACP  (cytosol)
   Genes: fabI [b1288]

28. 3 oxoacyl acyl carrier protein synthase n C180, EC 2.3.1.41
   H + Malonyl acyl carrier protein + Palmitoyl ACP n C160ACP → 3 Oxooctadecanoyl acyl carrier protein + acyl carrier protein + CO2  (cytosol)
   Genes: fabF [b1095] or fabB [b2323]

29. 3 oxoacyl acyl carrier protein reductase n C180, EC 1.1.1.100
   3 Oxooctadecanoyl acyl carrier protein + H + Nicotinamide adenine dinucleotide phosphate reduced ⇌ R 3 Hydroxyoctadecanoyl acyl carrier protein + NADP+  (cytosol)
   Genes: fabG [b1093]

30. 3 hydroxyacyl acyl carrier protein dehydratase n C180, EC 4.2.1.61
   R 3 Hydroxyoctadecanoyl acyl carrier protein → H2O + trans octadec 2 enoyl acyl carrier protein  (cytosol)
   Genes: fabA [b0954] or fabZ [b0180]

31. enoyl acyl carrier protein reductase NADH n C180, EC 1.3.1.9
   H + Nicotinamide adenine dinucleotide reduced + trans octadec 2 enoyl acyl carrier protein → NAD+ + Octadecanoyl ACP n C180ACP  (cytosol)
   Genes: fabI [b1288]

32. enoyl acyl carrier protein reductase NADPH n C180, EC 1.3.1.10
   H + Nicotinamide adenine dinucleotide phosphate reduced + trans octadec 2 enoyl acyl carrier protein → NADP+ + Octadecanoyl ACP n C180ACP  (cytosol)
   Genes: fabI [b1288]

33. acyl acyl carrier protein synthetase n C140, EC 6.2.1.20
   acyl carrier protein + ATP + tetradecanoate n C140 → AMP + Myristoyl ACP n C140ACP + Diphosphate  (cytosol)
   Genes: aas [b2836] and acpP [b1094]

34. fatty acyl ACP hydrolase, EC 3.1.2.14
   H2O + Myristoyl ACP n C140ACP → acyl carrier protein + H + tetradecanoate n C140  (cytosol)
   Genes: acpH [b0404]

35. acyl acyl carrier protein synthetase n C141, EC 6.2.1.20
   acyl carrier protein + ATP + tetradecenoate n C141 → AMP + Diphosphate + cis tetradec 7 enoyl acyl carrier protein n C141  (cytosol)
   Genes: aas [b2836] and acpP [b1094]

36. 3 oxoacyl acyl carrier protein synthase n C161, EC 2.3.1.41
   H + Malonyl acyl carrier protein + cis tetradec 7 enoyl acyl carrier protein n C141 → 3 oxo cis palm 9 eoyl acyl carrier protein + acyl carrier protein + CO2  (cytosol)
   Genes: fabB [b2323]

37. 3 oxoacyl acyl carrier protein reductase n C161, EC 1.1.1.100
   3 oxo cis palm 9 eoyl acyl carrier protein + H + Nicotinamide adenine dinucleotide phosphate reduced → R 3 hydroxy cis palm 9 eoyl acyl carrier protein + NADP+  (cytosol)
   Genes: fabG [b1093]

38. 3 hydroxyacyl acyl carrier protein dehydratase n C161, EC 4.2.1.61
   R 3 hydroxy cis palm 9 eoyl acyl carrier protein → H2O + trans 3 cis 9 palmitoleoyl acyl carrier protein  (cytosol)
   Genes: fabZ [b0180] or fabA [b0954]

39. enoyl acyl carrier protein reductase NADH n C161, EC 1.3.1.9
   H + Nicotinamide adenine dinucleotide reduced + trans 3 cis 9 palmitoleoyl acyl carrier protein → cis hexadec 9 enoyl acyl carrier protein n C161 + NAD+  (cytosol)
   Genes: fabI [b1288]

40. 3 oxoacyl acyl carrier protein synthase n C181, EC 2.3.1.41
   H + cis hexadec 9 enoyl acyl carrier protein n C161 + Malonyl acyl carrier protein → 3 oxo cis vacc 11 enoyl acyl carrier protein + acyl carrier protein + CO2  (cytosol)
   Genes: fabF [b1095]

41. 3 oxoacyl acyl carrier protein reductase n C181, EC 1.1.1.100
   3 oxo cis vacc 11 enoyl acyl carrier protein + H + Nicotinamide adenine dinucleotide phosphate reduced → R 3 hydroxy cis vacc 11 enoyl acyl carrier protein + NADP+  (cytosol)
   Genes: fabG [b1093]

42. 3 hydroxyacyl acyl carrier protein dehydratase n C181, EC 4.2.1.61
   R 3 hydroxy cis vacc 11 enoyl acyl carrier protein → H2O + trans 3 cis 11 vacceoyl acyl carrier protein  (cytosol)
   Genes: fabZ [b0180] or fabA [b0954]

43. enoyl acyl carrier protein reductase NADH n C181, EC 1.3.1.9
   H + Nicotinamide adenine dinucleotide reduced + trans 3 cis 11 vacceoyl acyl carrier protein → NAD+ + cis octadec 11 enoyl acyl carrier protein n C181  (cytosol)
   Genes: fabI [b1288]

44. enoyl acyl carrier protein reductase NADPH n C181, EC 1.3.1.10
   H + Nicotinamide adenine dinucleotide phosphate reduced + trans 3 cis 11 vacceoyl acyl carrier protein → NADP+ + cis octadec 11 enoyl acyl carrier protein n C181  (cytosol)
   Genes: fabI [b1288]

45. acyl acyl carrier protein synthetase n C160, EC 6.2.1.20
   acyl carrier protein + ATP + Hexadecanoate n C160 → AMP + Palmitoyl ACP n C160ACP + Diphosphate  (cytosol)
   Genes: aas [b2836] and acpP [b1094]

46. fatty acyl ACP hydrolase, EC 3.1.2.14
   H2O + Palmitoyl ACP n C160ACP → acyl carrier protein + H + Hexadecanoate n C160  (cytosol)
   Genes: acpH [b0404]

47. acyl acyl carrier protein synthetase n C161, EC 6.2.1.20
   acyl carrier protein + ATP + Hexadecenoate n C161 → AMP + cis hexadec 9 enoyl acyl carrier protein n C161 + Diphosphate  (cytosol)
   Genes: aas [b2836] and acpP [b1094]

48. fatty acyl ACP hydrolase, EC 3.1.2.14
   H2O + cis hexadec 9 enoyl acyl carrier protein n C161 → acyl carrier protein + H + Hexadecenoate n C161  (cytosol)
   Genes: acpH [b0404]

49. acyl acyl carrier protein synthetase n C181, EC 6.2.1.20
   acyl carrier protein + ATP + octadecenoate n C181 → AMP + cis octadec 11 enoyl acyl carrier protein n C181 + Diphosphate  (cytosol)
   Genes: aas [b2836] and acpP [b1094]

50. acyl acyl carrier protein synthetase n C180, EC 6.2.1.20
   acyl carrier protein + ATP + octadecanoate n C180 → AMP + Octadecanoyl ACP n C180ACP + Diphosphate  (cytosol)
   Genes: aas [b2836] and acpP [b1094]

51. acyl acyl carrier protein synthetase n C120, EC 6.2.1.20
   acyl carrier protein + ATP + Dodecanoate n C120 → AMP + Dodecanoyl ACP n C120ACP + Diphosphate  (cytosol)
   Genes: aas [b2836] and acpP [b1094]

52. fatty acyl ACP hydrolase, EC 3.1.2.14
   Dodecanoyl ACP n C120ACP + H2O → acyl carrier protein + Dodecanoate n C120 + H  (cytosol)
   Genes: acpH [b0404]

53. acyl acyl carrier protein synthetase n C100, EC 6.2.1.20
   acyl carrier protein + ATP + Decanoate n C100 → AMP + Decanoyl ACP n C100ACP + Diphosphate  (cytosol)
   Genes: aas [b2836] and acpP [b1094]

54. fatty acyl ACP hydrolase, EC 3.1.2.14
   Decanoyl ACP n C100ACP + H2O → acyl carrier protein + Decanoate n C100 + H  (cytosol)
   Genes: acpH [b0404]

55. acyl acyl carrier protein synthetase n C80, EC 6.2.1.20
   acyl carrier protein + ATP + octanoate n C80 → AMP + Octanoyl ACP n C80ACP + Diphosphate  (cytosol)
   Genes: aas [b2836] and acpP [b1094]

56. fatty acyl ACP hydrolase, EC 3.1.2.14
   H2O + Octanoyl ACP n C80ACP → acyl carrier protein + H + octanoate n C80  (cytosol)
   Genes: acpH [b0404]

57. enoyl acyl carrier protein reductase NADPH n C161, EC 1.3.1.10
   H + Nicotinamide adenine dinucleotide phosphate reduced + trans 3 cis 9 palmitoleoyl acyl carrier protein → cis hexadec 9 enoyl acyl carrier protein n C161 + NADP+  (cytosol)
   Genes: fabI [b1288]

58. fatty acyl ACP hydrolase, EC 3.1.2.14
   H2O + cis tetradec 7 enoyl acyl carrier protein n C141 → acyl carrier protein + H + tetradecenoate n C141  (cytosol)
   Genes: acpH [b0404]

59. enoyl acyl carrier protein reductase NADPH n C160, EC 1.3.1.10
   H + Nicotinamide adenine dinucleotide phosphate reduced + trans Hexadec 2 enoyl acyl carrier protein → NADP+ + Palmitoyl ACP n C160ACP  (cytosol)
   Genes: fabI [b1288]

60. enoyl acyl carrier protein reductase NADPH n C140, EC 1.3.1.10
   H + Nicotinamide adenine dinucleotide phosphate reduced + trans Tetradec 2 enoyl acyl carrier protein → Myristoyl ACP n C140ACP + NADP+  (cytosol)
   Genes: fabI [b1288]

61. enoyl acyl carrier protein reductase NADPH n C120, EC 1.3.1.10
   H + Nicotinamide adenine dinucleotide phosphate reduced + trans Dodec 2 enoyl acyl carrier protein → Dodecanoyl ACP n C120ACP + NADP+  (cytosol)
   Genes: fabI [b1288]

62. enoyl acyl carrier protein reductase NADPH n C100, EC 1.3.1.10
   H + Nicotinamide adenine dinucleotide phosphate reduced + trans Dec 2 enoyl acyl carrier protein → Decanoyl ACP n C100ACP + NADP+  (cytosol)
   Genes: fabI [b1288]

63. trans 2 decenoyl ACP isomerase
   trans Dec 2 enoyl acyl carrier protein ⇌ cis dec 3 enoyl acyl carrier protein n C101  (cytosol)
   Genes: fabA [b0954]

64. 3 oxoacyl acyl carrier protein synthase n C121, EC 2.3.1.41
   cis dec 3 enoyl acyl carrier protein n C101 + H + Malonyl acyl carrier protein → 3 oxo cis dodec 5 enoyl acyl carrier protein + acyl carrier protein + CO2  (cytosol)
   Genes: fabB [b2323]

65. 3 oxoacyl acyl carrier protein reductase n C121, EC 1.1.1.100
   3 oxo cis dodec 5 enoyl acyl carrier protein + H + Nicotinamide adenine dinucleotide phosphate reduced → R 3 hydroxy cis dodec 5 enoyl acyl carrier protein + NADP+  (cytosol)
   Genes: fabG [b1093]

66. 3 hydroxyacyl acyl carrier protein dehydratase n C121, EC 4.2.1.61
   R 3 hydroxy cis dodec 5 enoyl acyl carrier protein → H2O + trans 3 cis 5 dodecenoyl acyl carrier protein  (cytosol)
   Genes: fabZ [b0180] or fabA [b0954]

67. enoyl acyl carrier protein reductase NADH n C121, EC 1.3.1.9
   H + Nicotinamide adenine dinucleotide reduced + trans 3 cis 5 dodecenoyl acyl carrier protein → cis dodec 5 enoyl acyl carrier protein n C121 + NAD+  (cytosol)
   Genes: fabI [b1288]

68. 3 oxoacyl acyl carrier protein synthase n C141, EC 2.3.1.41
   cis dodec 5 enoyl acyl carrier protein n C121 + H + Malonyl acyl carrier protein → 3 oxo cis myristol 7 eoyl acyl carrier protein + acyl carrier protein + CO2  (cytosol)
   Genes: fabB [b2323]

69. 3 oxoacyl acyl carrier protein reductase n C141, EC 1.1.1.100
   3 oxo cis myristol 7 eoyl acyl carrier protein + H + Nicotinamide adenine dinucleotide phosphate reduced → R 3 hydroxy cis myristol 7 eoyl acyl carrier protein + NADP+  (cytosol)
   Genes: fabG [b1093]

70. 3 hydroxyacyl acyl carrier protein dehydratase n C141, EC 4.2.1.61
   R 3 hydroxy cis myristol 7 eoyl acyl carrier protein → H2O + trans 3 cis 7 myristoleoyl acyl carrier protein  (cytosol)
   Genes: fabA [b0954] or fabZ [b0180]

71. enoyl acyl carrier protein reductase NADH n C141, EC 1.3.1.9
   H + Nicotinamide adenine dinucleotide reduced + trans 3 cis 7 myristoleoyl acyl carrier protein → NAD+ + cis tetradec 7 enoyl acyl carrier protein n C141  (cytosol)
   Genes: fabI [b1288]

72. enoyl acyl carrier protein reductase NADPH n C141, EC 1.3.1.10
   H + Nicotinamide adenine dinucleotide phosphate reduced + trans 3 cis 7 myristoleoyl acyl carrier protein → NADP+ + cis tetradec 7 enoyl acyl carrier protein n C141  (cytosol)
   Genes: fabI [b1288]

73. enoyl acyl carrier protein reductase NADPH n C121, EC 1.3.1.10
   H + Nicotinamide adenine dinucleotide phosphate reduced + trans 3 cis 5 dodecenoyl acyl carrier protein → cis dodec 5 enoyl acyl carrier protein n C121 + NADP+  (cytosol)
   Genes: fabI [b1288]

74. enoyl acyl carrier protein reductase NADPH n C80, EC 1.3.1.10
   H + Nicotinamide adenine dinucleotide phosphate reduced + trans Oct 2 enoyl acyl carrier protein → NADP+ + Octanoyl ACP n C80ACP  (cytosol)
   Genes: fabI [b1288]

75. enoyl acyl carrier protein reductase NADPH n C60, EC 1.3.1.10
   H + Nicotinamide adenine dinucleotide phosphate reduced + trans Hex 2 enoyl acyl carrier protein → Hexanoyl ACP n C60ACP + NADP+  (cytosol)
   Genes: fabI [b1288]

76. enoyl acyl carrier protein reductase NADPH n C40, EC 1.3.1.10
   But 2 enoyl acyl carrier protein + H + Nicotinamide adenine dinucleotide phosphate reduced → Butyryl ACP n C40ACP + NADP+  (cytosol)
   Genes: fabI [b1288]

77. D alanine D alanine ligase reversible, EC 6.3.2.4
   2 D Alanine + ATP ⇌ ADP + D Alanyl D alanine + H + Phosphate  (cytosol)
   Genes: ddlA [b0381] or ddlB [b0092]

78. UDP N acetylmuramoyl L alanyl D glutamyl meso 2 6 diaminopimeloyl D alanyl D alanine synthetase, EC 6.3.2.15
   D Alanyl D alanine + ATP + UDP N acetylmuramoyl L alanyl D gamma glutamyl meso 2 6 diaminopimelate → ADP + H + Phosphate + UDP N acetylmuramoyl L alanyl D glutamyl meso 2 6 diaminopimeloyl D alanyl D alanine  (cytosol)
   Genes: murF [b0086]

79. phospho N acetylmuramoyl pentapeptide transferase meso 2 6 diaminopimelate, EC 2.7.8.13
   Undecaprenyl phosphate + UDP N acetylmuramoyl L alanyl D glutamyl meso 2 6 diaminopimeloyl D alanyl D alanine → Undecaprenyl diphospho N acetylmuramoyl L alanyl D glutamyl meso 2 6 diaminopimeloyl D alanyl D alanine + UMP  (cytosol)
   Genes: mraY [b0087]

80. UDP N acetylglucosamine N acetylmuramyl pentapeptide pyrophosphoryl undecaprenol N acetylglucosamine transferase, EC 2.4.1.227
   UDP N acetyl D glucosamine + Undecaprenyl diphospho N acetylmuramoyl L alanyl D glutamyl meso 2 6 diaminopimeloyl D alanyl D alanine → H + Undecaprenyl diphospho N acetylmuramoyl N acetylglucosamine L ala D glu meso 2 6 diaminopimeloyl D ala D ala + UDP  (cytosol)
   Genes: murG [b0090]

81. Ethanolamine ammonia lyase, EC 4.3.1.7
   Ethanolamine → Acetaldehyde + Ammonium  (cytosol)
   Genes: eutC [b2440] and eutB [b2441]

82. fatty acid CoA ligase decanoate transport via vectoral Co A coupling, EC 6.2.1.3
   ATP [cytosol] + CoA [cytosol] + Decanoate n C100 [periplasm] + H [periplasm] → AMP [cytosol] + Decanoyl CoA n C100CoA [cytosol] + H [cytosol] + Diphosphate [cytosol]
   Genes: fadD [b1805] or fadK [b1701]

83. fatty acid CoA thioesterase decanoate, EC 3.1.2.2
   Decanoyl CoA n C100CoA + H2O → CoA + Decanoate n C100 + H  (cytosol)
   Genes: tesB [b0452]

84. fatty acid CoA ligase dodecanoate transport via vectoral Co A coupling, EC 6.2.1.3
   ATP [cytosol] + CoA [cytosol] + Dodecanoate n C120 [periplasm] + H [periplasm] → AMP [cytosol] + Dodecanoyl CoA n C120CoA [cytosol] + H [cytosol] + Diphosphate [cytosol]
   Genes: fadK [b1701] or fadD [b1805]

85. fatty acid CoA thioesterase dodecanoate, EC 3.1.2.2
   Dodecanoyl CoA n C120CoA + H2O → CoA + Dodecanoate n C120 + H  (cytosol)
   Genes: tesB [b0452]

86. fatty acid CoA ligase tetradecanoate transport via vectoral Co A coupling, EC 6.2.1.3
   ATP [cytosol] + CoA [cytosol] + H [periplasm] + tetradecanoate n C140 [periplasm] → AMP [cytosol] + H [cytosol] + Diphosphate [cytosol] + Tetradecanoyl CoA n C140CoA [cytosol]
   Genes: fadD [b1805] or fadK [b1701]

87. fatty acid CoA thioesterase tetradecanoate, EC 3.1.2.2
   H2O + Tetradecanoyl CoA n C140CoA → CoA + H + tetradecanoate n C140  (cytosol)
   Genes: tesB [b0452]

88. fatty acid CoA ligase tetradecenoate transport via vectoral Co A coupling, EC 6.2.1.3
   ATP [cytosol] + CoA [cytosol] + H [periplasm] + tetradecenoate n C141 [periplasm] → AMP [cytosol] + H [cytosol] + Diphosphate [cytosol] + Tetradecenoyl CoA n C141CoA [cytosol]
   Genes: fadK [b1701] or fadD [b1805]

89. fatty acid CoA thioesterase tetradecenoate
   H2O + Tetradecenoyl CoA n C141CoA → CoA + H + tetradecenoate n C141  (cytosol)
   Genes: tesB [b0452]

90. fatty acid CoA ligase hexadecanoate transport via vectoral Co A coupling, EC 6.2.1.3
   ATP [cytosol] + CoA [cytosol] + H [periplasm] + Hexadecanoate n C160 [periplasm] → AMP [cytosol] + H [cytosol] + Palmitoyl CoA n C160CoA [cytosol] + Diphosphate [cytosol]
   Genes: fadK [b1701] or fadD [b1805]

91. fatty acid CoA thioesterase hexadecanoate, EC 3.1.2.2, 3.1.2.22
   H2O + Palmitoyl CoA n C160CoA → CoA + H + Hexadecanoate n C160  (cytosol)
   Genes: tesB [b0452]

92. fatty acid CoA ligase hexadecenoate transport via vectoral Co A coupling, EC 6.2.1.3
   ATP [cytosol] + CoA [cytosol] + H [periplasm] + Hexadecenoate n C161 [periplasm] → AMP [cytosol] + H [cytosol] + Hexadecenoyl CoA n C161CoA [cytosol] + Diphosphate [cytosol]
   Genes: fadD [b1805] or fadK [b1701]

93. fatty acid CoA thioesterase hexadecenoate
   H2O + Hexadecenoyl CoA n C161CoA → CoA + H + Hexadecenoate n C161  (cytosol)
   Genes: tesB [b0452]

94. fatty acid CoA ligase octadecanoate transport via vectoral Co A coupling, EC 6.2.1.3
   ATP [cytosol] + CoA [cytosol] + H [periplasm] + octadecanoate n C180 [periplasm] → AMP [cytosol] + H [cytosol] + Diphosphate [cytosol] + Stearoyl CoA n C180CoA [cytosol]
   Genes: fadD [b1805] or fadK [b1701]

95. fatty acid CoA thioesterase octadecanoate, EC 3.1.2.2
   H2O + Stearoyl CoA n C180CoA → CoA + H + octadecanoate n C180  (cytosol)
   Genes: tesB [b0452]

96. fatty acid CoA ligase octadecenoate transport via vectoral Co A coupling, EC 6.2.1.3
   ATP [cytosol] + CoA [cytosol] + H [periplasm] + octadecenoate n C181 [periplasm] → AMP [cytosol] + H [cytosol] + Octadecenoyl CoA n C181CoA [cytosol] + Diphosphate [cytosol]
   Genes: fadD [b1805] or fadK [b1701]

97. fatty acid CoA thioesterase octadecenoate
   H2O + Octadecenoyl CoA n C181CoA → CoA + H + octadecenoate n C181  (cytosol)
   Genes: tesB [b0452]

98. fatty acid CoA ligase hexanoate transport via vectoral Co A coupling, EC 6.2.1.3
   ATP [cytosol] + CoA [cytosol] + H [periplasm] + Hexanoate n C60 [periplasm] → AMP [cytosol] + H [cytosol] + Hexanoyl CoA n C60CoA [cytosol] + Diphosphate [cytosol]
   Genes: fadD [b1805] or fadK [b1701]

99. fatty acid CoA thioesterase hexanoate
   H2O + Hexanoyl CoA n C60CoA → CoA + H + Hexanoate n C60  (cytosol)
   Genes: tesB [b0452]

100. fatty acid CoA ligase octanoate transport via vectoral Co A coupling, EC 6.2.1.3
   ATP [cytosol] + CoA [cytosol] + H [periplasm] + octanoate n C80 [periplasm] → AMP [cytosol] + H [cytosol] + Octanoyl CoA n C80CoA [cytosol] + Diphosphate [cytosol]
   Genes: fadD [b1805] or fadK [b1701]

101. fatty acid CoA thioesterase octanoate
   H2O + Octanoyl CoA n C80CoA → CoA + H + octanoate n C80  (cytosol)
   Genes: tesB [b0452]

102. glucosamine 1 phosphate N acetyltransferase, EC 2.3.1.157
   Acetyl CoA + D Glucosamine 1 phosphate → N Acetyl D glucosamine 1 phosphate + CoA + H  (cytosol)
   Genes: glmU [b3730]

103. UDP N acetylglucosamine diphosphorylase, EC 2.7.7.23
   N Acetyl D glucosamine 1 phosphate + H + UTP → Diphosphate + UDP N acetyl D glucosamine  (cytosol)
   Genes: glmU [b3730]

104. UDP N acetylglucosamineundecaprenylphosphate N acetylglucosamine 1 phosphate transferase
   UDP N acetyl D glucosamine + Undecaprenyl phosphate → UMP + Undecaprenyl diphospho N acetyl glucosamine  (cytosol)
   Genes: wecA [b3784]

105. UDP N acetyl D mannosaminuronic acid transferase, EC 2.4.1.180
   UDP N acetyl D mannosaminouronate + Undecaprenyl diphospho N acetyl glucosamine → H + UDP + Undecaprenyl diphospho N acetylglucosamine N acetylmannosaminuronate  (cytosol)
   Genes: rffM [b3794]

106. dTDP N 4 acetamido 4 6 dideoxy D galactose transferase, EC 2.4.1.325
   dTDP 4 acetamido 4 6 dideoxy D galactose + Undecaprenyl diphospho N acetylglucosamine N acetylmannosaminuronate → dTDP + H + Undecaprenyl diphospho N acetylglucosamine N acetylmannosaminuronate N acetamido 4 6 dideoxy D galactose  (cytosol)
   Genes: wecF [b4481]

107. UDP N acetylglucosamine 2 epimerase, EC 5.1.3.14
   UDP N acetyl D glucosamine ⇌ UDP N acetyl D mannosamine  (cytosol)
   Genes: wecB [b3786]

108. UDP N acetyl D mannosamine oxidoreductase, EC 1.1.1.336
   H2O + 2 NAD+ + UDP N acetyl D mannosamine → 3 H + 2 Nicotinamide adenine dinucleotide reduced + UDP N acetyl D mannosaminouronate  (cytosol)
   Genes: wecC [b3787]

109. UDP N acetylglucosamine 1 carboxyvinyltransferase, EC 2.5.1.7
   Phosphoenolpyruvate + UDP N acetyl D glucosamine → Phosphate + UDP N acetyl 3 O 1 carboxyvinyl D glucosamine  (cytosol)
   Genes: murA [b3189]

110. UDP N acetylenolpyruvoylglucosamine reductase, EC 1.1.1.158
   H + Nicotinamide adenine dinucleotide phosphate reduced + UDP N acetyl 3 O 1 carboxyvinyl D glucosamine → NADP+ + UDP N acetylmuramate  (cytosol)
   Genes: murB [b3972]

111. UDP N acetylmuramoyl L alanine synthetase, EC 6.3.2.8
   L Alanine + ATP + UDP N acetylmuramate → ADP + H + Phosphate + UDP N acetylmuramoyl L alanine  (cytosol)
   Genes: murC [b0091]

112. UDP N acetylmuramoyl L alanyl D glutamate synthetase, EC 6.3.2.9
   ATP + D Glutamate + UDP N acetylmuramoyl L alanine → ADP + H + Phosphate + UDP N acetylmuramoyl L alanyl D glutamate  (cytosol)
   Genes: murD [b0088]

113. UDP N acetylmuramoyl L alanyl D glutamyl meso 2 6 diaminopimelate synthetase, EC 6.3.2.13
   meso 2 6 Diaminoheptanedioate + ATP + UDP N acetylmuramoyl L alanyl D glutamate → ADP + H + Phosphate + UDP N acetylmuramoyl L alanyl D gamma glutamyl meso 2 6 diaminopimelate  (cytosol)
   Genes: murE [b0085]

114. glucose 1 phosphate thymidylyltransferase, EC 2.7.7.24
   dTTP + D Glucose 1 phosphate + H → dTDPglucose + Diphosphate  (cytosol)
   Genes: rffH [b3789] or rfbA [b2039]

115. dTDPglucose 4 6 dehydratase, EC 4.2.1.46
   dTDPglucose → dTDP 4 dehydro 6 deoxy D glucose + H2O  (cytosol)
   Genes: rfbB [b2041] or rffG [b3788]

116. dTDP 4 amino 4 6 dideoxy D glucose transaminase, EC 2.6.1.33
   dTDP 4 dehydro 6 deoxy D glucose + L Glutamate → 2 Oxoglutarate + dTDP 4 amino 4 6 dideoxy D galactose  (cytosol)
   Genes: wecE [b3791]

117. dTDP 4 amino 4 6 dideoxy D glucose acetyltransferase, EC 2.3.1.210
   Acetyl CoA + dTDP 4 amino 4 6 dideoxy D galactose → CoA + dTDP 4 acetamido 4 6 dideoxy D galactose + H  (cytosol)
   Genes: rffC [b3790]

118. dTDP 4 dehydrorhamnose 3 5 epimerase, EC 5.1.3.13
   dTDP 4 dehydro 6 deoxy D glucose → dTDP 4 dehydro 6 deoxy L mannose  (cytosol)
   Genes: rfbC [b2038]

119. dTDP 4 dehydrorhamnose reductase, EC 1.1.1.133
   dTDP 4 dehydro 6 deoxy L mannose + H + Nicotinamide adenine dinucleotide phosphate reduced → dTDP L rhamnose + NADP+  (cytosol)
   Genes: rfbD [b2040]

120. UTP glucose 1 phosphate uridylyltransferase irreversible, EC 2.7.7.9
   D Glucose 1 phosphate + H + UTP → Diphosphate + UDPglucose  (cytosol)
   Genes: galU [b1236]

121. UDPglucose 6 dehydrogenase, EC 1.1.1.22
   H2O + 2 NAD+ + UDPglucose → 3 H + 2 Nicotinamide adenine dinucleotide reduced + UDP D glucuronate  (cytosol)
   Genes: ugd [b2028]

122. GDP 4 dehydro 6 deoxy D mannose epimerase, EC 5
   GDP 4 dehydro 6 deoxy D mannose → GDP 4 oxo L fucose  (cytosol)
   Genes: fcl [b2052]

123. GDP mannose mannosyl hydrolase
   GDP D mannose + H2O → GDP + H + D Mannose  (cytosol)
   Genes: gmm [b2051]

124. GDP mannose phyrophosphatase, EC 3.6.1.-, 3.6.1.21
   GDP D mannose + H2O → GMP + 2 H + D Mannose 1 phosphate  (cytosol)
   Genes: nudK [b2467]

125. mannose 1 phosphate guanylyltransferase GDP, EC 2.7.7.22
   GDP + H + D Mannose 1 phosphate → GDP D mannose + Phosphate  (cytosol)
   Genes: cpsB [b2049]

126. glutamine fructose 6 phosphate transaminase, EC 2.6.1.16
   D Fructose 6 phosphate + L Glutamine → D Glucosamine 6 phosphate + L Glutamate  (cytosol)
   Genes: glmS [b3729]

127. phosphoglucosamine mutase, EC 5.4.2.10
   D Glucosamine 1 phosphate ⇌ D Glucosamine 6 phosphate  (cytosol)
   Genes: glmM [b3176]

128. glutamate racemase, EC 5.1.1.3
   D Glutamate ⇌ L Glutamate  (cytosol)
   Genes: murI [b3967]

129. GDP D mannose dehydratase, EC 4.2.1.47
   GDP D mannose → GDP 4 dehydro 6 deoxy D mannose + H2O  (cytosol)
   Genes: gmd [b2053]

130. GDP 4 oxo L fucose reductase, EC 1.1.1.271
   GDP 4 oxo L fucose + H + Nicotinamide adenine dinucleotide phosphate reduced → GDP L fucose + NADP+  (cytosol)
   Genes: fcl [b2052]

131. myo inositol 1 phosphatase, EC 3.1.3.25
   H2O + 1D myo Inositol 1 phosphate → myo Inositol + Phosphate  (cytosol)
   Genes: suhB [b2533]

132. undecaprenyl diphosphatase, EC 3.6.1.27
   H2O + Undecaprenyl diphosphate → H + Phosphate + Undecaprenyl phosphate  (cytosol)
   Genes: pgpB [b1278] or ybjG [b0841] or bacA [b3057]

133. undecaprenyl diphosphatase periplasm, EC 3.6.1.27
   H2O + Undecaprenyl diphosphate → H + Phosphate + Undecaprenyl phosphate  (periplasm)
   Genes: ybjG [b0841] or pgpB [b1278] or bacA [b3057]

134. UDPgalactopyranose mutase, EC 5.4.99.9
   UDPgalactose → UDP D galacto 1 4 furanose  (cytosol)
   Genes: glf [b2036]